# AT3G45430
Organism: Arabidopsis thaliana

Ligands in cell-cell communication lists:
1. PAP3 (Purple acid phosphatase 3): listed by PlantPhoneDB; from IntAct